Regulator: CDK13 (cyclin dependent kinase 13)
Species: Homo sapiens
Database: CollecTRI2
Regulator class: candidate transcription cofactor
Content: signed links from curated resources and from text mining of abstracts (ExTRI2); counts in brackets are statements of an increase or a decrease

Activated targets (5):
- ACACA (acetyl-CoA carboxylase alpha): ExTRI2; PMID 37845385
- CDK11A (cyclin dependent kinase 11A): ExTRI2; PMID 9973934
- CDK5 (cyclin dependent kinase 5): ExTRI2 (2 up, 0 down); PMID 24999027
- E2F5 (E2F transcription factor 5): ExTRI2 (2 up, 0 down); PMID 33390186
- MYC (MYC proto-oncogene, bHLH transcription factor): ExTRI2 (2 up, 0 down); PMID 30422115

Repressed targets (3):
- CD274 (CD274 molecule): ExTRI2 (1 up, 1 down); PMID 37164450
- SERINC5 (serine incorporator 5): ExTRI2; PMID 34380030
- HMGA2 (high mobility group AT-hook 2): ExTRI2; PMID 34513922

Targets with no sign in the literature, given a positive sign by the database's default rules (1):
- BCKDHA (branched chain keto acid dehydrogenase E1 subunit alpha): ExTRI2; PMID 17261272
